HLo 7
Cavia porcellus, Comparative Toxicogenomics Database, MeSH C058577

Interactions in context:
- HLo 7 inhibits the reaction [Organophosphorus Compounds results in decreased activity of ACHE protein] (PMID 20096273)
